nimesulide
Carassius auratus, Comparative Toxicogenomics Database, MeSH C012655

Nimesulide results in decreased activity of protein:
- PTGS2 (PMID 17592669)
